Pathway figure: Melatonin-Medicated Neural JNK3 Up-Regulation Promotes Ameloblastic Mineralization
Paper: Melatonin-Medicated Neural JNK3 Up-Regulation Promotes Ameloblastic Mineralization. Qianhui Ren, et al. Front Cell Dev Biol. 2021;9:749642. PMC8740296, F6
Automatic matches of the figure's words to Homo sapiens gene names (unchecked): MAPK10, ALPP, ATHS, SLPI, CCL27, ATRNL1, PDLIM3, NAT10, ASRGL1, AIP, AURKAIP1

Caption: Melatonin stimulated the EMPs transcription, ALP synthesis and mineralization of ALCs through JNK3-Arrb1 pathway. Supplementary Figure. (A) The quantified data of Alizarin Red S staining after 1-month melatonin and/or Luzindole odontogenic induction. (B) The quantified data of Alizarin Red S staining after 1-month melatonin with/without 25μM/50 μM SR3576 odontogenic induction. (C) The gene expression of MTNR1a and MTNR1b in ALCs. (D) the protein expression of MTNR1a and MTNR1b in ALCs.
